Category: Xeroderma pigmentosum complementation groups
Organism: Homo sapiens
Source: HGNC, mainclass

Members (8):
1. DDB2, ERCC2, ERCC3, ERCC4, ERCC5, POLH, XPA, XPC